MNXR178293: RXN-9111.c

Reaction: 1,5,7-trihydroxy-6,8-dimethoxyanthraquinone (MNXM32371) = robustaquinone F (MNXM81043)
Not balanced or not checked.

The same reaction in each source database:
- ModelSEED rxn28429 (RXN-9111.c): 1,3,5,8-tetrahydroxy-2-methoxyanthraquinone = 1,5,7-trihydroxy-6,8-dimethoxyanthraquinone
